MNXR198002: 5-fluorodeoxyuridine:phosphate deoxy-alpha-D-ribosyltransferase

Reaction: 2-deoxy-alpha-D-ribose 1-phosphate + 5-FU = floxuridine + phosphate
Mass and charge balanced.
Compounds:
- 2-deoxy-alpha-D-ribose 1-phosphate (MNXM1108138; chebi:57259), C5H9O7P, charge -2, SMILES O=P([O-])([O-])O[C@@H]1C[C@H](O)[C@@H](CO)O1
- 5-FU (MNXM1368742; seedM:cpd04810), C4H3FN2O2, charge 0, SMILES O=C1N=CC(F)C(=O)N1
- floxuridine (MNXM6122; chebi:60761), C9H11FN2O5, charge 0, SMILES O=C1NC(=O)N([C@H]2C[C@H](O)[C@@H](CO)O2)C=C1F
- phosphate (MNXM9; chebi:43474), HO4P, charge -2, SMILES [H]OP(=O)([O-])[O-]
EC numbers: 2.4.2.4 (thymidine phosphorylase)

The same reaction in each source database:
- ModelSEED rxn11758 (5-fluorodeoxyuridine:phosphate deoxy-alpha-D-ribosyltransferase; R08230): deoxyribose-1-phosphate + 5-FU = Phosphate + Floxuridine
